Ipo5: innate immunity interactions
Curated in InnateDB. Organism: Mus musculus.

- Eed physically associates with Ipo5 (physical association). coimmunoprecipitation, stem cell, embryo, PMID 24457600